Organism: Streptococcus pneumoniae TIGR4
Source: RegPrecise 3
Regulator type: RNA regulatory element
Size: 2 genes in 1 operons
Method: comparative genomics reconstruction; positions are relative to the first gene's start codon

Regulated operons:
Operon rplJ-rplL
  Element: ATACGGTTTAAAAAA... at -175 (score 80)
  rplJ (SP_1355): LSU ribosomal protein L10p (P0)
  rplL (SP_1354): LSU ribosomal protein L7/L12 (P1/P2)

Regulon: L10_leader regulon
Biological process: Ribosome biogenesis
Regulator family: RF00557
Regulog: L10_leader - Streptococcaceae
